Fc receptors
Organism: Homo sapiens
Source: HGNC, mainclass

Members (21):
- FCAMR, FCAR, FCER1A, FCER1G, FCER2, FCGR1A, FCGR1BP, FCGR2A, FCGR2B, FCGR2C, FCGR3A, FCGR3B, FCMR, FCRL1, FCRL2, FCRL3, FCRL4, FCRL5, FCRL6, FCRLA, FCRLB